EC 2.1.1.178: 16S rRNA (cytosine1407-C5)-methyltransferase (BRENDA)
Reaction: S-adenosyl-L-methionine + cytosine1407 in 16S rRNA = S-adenosyl-L-homocysteine + 5-methylcytosine1407 in 16S rRNA
Class: Transferases > Transferring one-carbon groups > Methyltransferases
Synonyms: 16S rRNA methyltransferase, housekeeping methyltransferase RsmF, RNA m5C methyltransferase YebU, RsmF, RsmF housekeeping methyltransferase, YebU

Andersen, N.M.; Douthwaite, S. YebU is a m5C methyltransferase specific for 16 S rRNA nucleotide 1407 (2006), J. Mol. Biol., 359, 777-786.
Organisms: Escherichia coli
Protein: rsmF (P76273)
Natural substrates and products: S-adenosyl-L-methionine + cytosine1407 in 16S rRNA -> S-adenosyl-L-homocysteine + 5-methylcytosine1407 in 16S rRNA (nucleotide C1407 is located at a functionally active region of the 30 S subunit interface close to the P site. YebU-directed methylation of this nucleotide seems to be conserved in bacteria)
Substrates and products: S-adenosyl-L-methionine + cytosine1407 in 16S rRNA -> S-adenosyl-L-homocysteine + 5-methylcytosine1407 in 16S rRNA (purified recombinant YebU protein retains its specificity for C1407 in vitro, and methylates 30 S subunits (but not naked 16 S rRNA or 70 S ribosomes) isolated from yebU knockout strains)
Function: malfunction (inactivation of the yebU gene leads to loss of methylation at C1407 in 16S rRNA. yebU knockout strains display slower growth and reduced fitness in competition with wild-type cells (at 37°C and 42°C))
Subunits: x * 54000, SDS-PAGE
Molecular weight: 54000 Da (x * 54000, SDS-PAGE)
pH optimum: 7.6 (assay at)
Temperature optimum: 37 °C (assay at)
Cloning: the yebU gene is cloned as a partial and as a fulllength sequence with the respective purposes of creating a knockout strain and expressing recombinant YebU protein. Full-length YebU protein with a C-terminal histidine-tag is expressed in Escherichia coli
Names used: YebU

Hallberg, B.M.; Ericsson, U.B.; Johnson, K.A.; Andersen, N.M.; Douthwaite, S.; Nordlund, P.; Beuscher, A.E. 4th; Erlandsen, H. The structure of the RNA m5C methyltransferase YebU from Escherichia coli reveals a C-terminal RNA-recruiting PUA domain (2006), J. Mol. Biol., 360, 774-787.
Organisms: Escherichia coli
Protein: rsmF (P76273)
Reaction and mechanism: S-adenosyl-L-methionine + cytosine1407 in 16S rRNA = S-adenosyl-L-homocysteine + 5-methylcytosine1407 in 16S rRNA (the YebU structure is used to propose the most likely mechanism for its substrate specificity and recognition)
Substrates and products: S-adenosyl-L-methionine + cytosine1407 in 16S rRNA -> S-adenosyl-L-homocysteine + 5-methylcytosine1407 in 16S rRNA
Crystal structure: YebU crystals are grown at room temperature by the hanging-drop, vapour-diffusion method, Crystal structure solved at 2.9 A resolution. The enzyme has an N-terminal catalytic domain that binds S-adenosylmethionine. The C-terminal domain has structural similarity to PUA domains of pseudouridine synthases and archaeosine-specific transglycosylases. The YebU structure is used to propose the most likely mechanism for its substrate specificity and recognition
Cloning: the Escherichia coli YebU gene is cloned into the PT73.3HisGW vector.25 The resulting construct encodes a polypeptide with the YebU gene and both N- and C-terminal hexa-histidine tails
Names used: RNA m5C methyltransferase YebU; RsmF; YebU

Cubrilo, S.; Babic, F.; Douthwaite, S.; Maravic Vlahovicek, G. The aminoglycoside resistance methyltransferase Sgm impedes RsmF methylation at an adjacent rRNA nucleotide in the ribosomal A site (2009), RNA, 15, 1492-1497.
Organisms: Escherichia coli
Protein: rsmF (P76273)
Inhibitors (-): introduction of a recombinant version of the Sgm methyltransferase gene from Micromonospora zionensis into an Escherichia coli strain that has a full complement of housekeeping methyltransferases. Analyses of the 16S rRNA shows that the m5C1407-specific housekeeping methyltransferase RsmF (YebU) is outcompeted by Sgm as the resistance methyltransferase gains access to its own m7G1405 target on the 30S ribosomal subunit. A single amino acid change in Sgm, which lowers the level of conferred resistance, reduces the ability of Sgm to interfere with RsmF methylation on the 30S subunit
Names used: RsmF

Gutierrez, B.; Escudero, J.A.; San Millan, A.; Hidalgo, L.; Carrilero, L.; Ovejero, C.M.; Santos-Lopez, A.; Thomas-Lopez, D.; Gonzalez-Zorn, B. Fitness cost and interference of Arm/Rmt aminoglycoside resistance with the RsmF housekeeping methyltransferases (2012), Antimicrob. Agents Chemother., 56, 2335-2341.
Organisms: Escherichia coli, Escherichia coli BW25113
Protein: i.e. strain BB1074, gene rsmF [Escherichia coli, Escherichia coli BW25113]
Natural substrates and products: S-adenosyl-L-methionine + cytosine1407 in 16S rRNA -> S-adenosyl-L-homocysteine + 5-methylcytosine1407 in 16S rRNA (nucleotide C1407 forms part of the aminoglycoside binding pocket of the 16S rRNA) [Escherichia coli, Escherichia coli BW25113]
Substrates and products: S-adenosyl-L-methionine + cytosine1407 in 16S rRNA -> S-adenosyl-L-homocysteine + 5-methylcytosine1407 in 16S rRNA [Escherichia coli, Escherichia coli BW25113]
Cofactors: S-adenosyl-L-methionine [Escherichia coli]
Inhibitors (-): RmtC, EC 2.1.1.179, in the presence of aminoglycosides impedes methylation at the N5 position of nucleotide C1407 when the N7 position of G1405 is methylated, MALDI mass spectrometry product analysis, mechanism, overview [Escherichia coli]
Function: malfunction (DELTArsmF null mutant bacteria have a decreased susceptibility to aminoglycosides, including 4,6- and 4,5-deoxystreptamine aminoglycosides) [Escherichia coli]; physiological function (the housekeeping methylation at C1407 is involved in intrinsic aminoglycoside susceptibility in Escherichia coli) [Escherichia coli]
Variants: construction of a series of in-frame knockout and knock-in mutants of Escherichia coli, corresponding to the genotypes rsmF+, DELTArsmF, rsmF+ rmtC+, and DELTArsmF rmtC+, mutant strain growth kinetics, overview [Escherichia coli]
Cloning: gene rsmF, expression of wild-type enzyme in Escherichi coli Top10 cells [Escherichia coli]
Names used: housekeeping methyltransferase RsmF [Escherichia coli]; RsmF housekeeping methyltransferase [Escherichia coli]

Demirci, H.; Larsen, L.H.; Hansen, T.; Rasmussen, A.; Cadambi, A.; Gregory, S.T.; Kirpekar, F.; Jogl, G. Multi-site-specific 16S rRNA methyltransferase RsmF from Thermus thermophilus (2010), RNA, 16, 1584-1596.
Organisms: Thermus thermophilus, Thermus thermophilus HB8 / ATCC 27634 / DSM 579
Protein: TTHA1026 (Q5SJI2) (gene TTHA1387 or rsmF) [Thermus thermophilus, Thermus thermophilus HB8 / ATCC 27634 / DSM 579]
Natural substrates and products: S-adenosyl-L-methionine + cytosine1400 in 16S rRNA -> S-adenosyl-L-homocysteine + 5-methylcytosine1400 in 16S rRNA [Thermus thermophilus, Thermus thermophilus HB8 / ATCC 27634 / DSM 579]; S-adenosyl-L-methionine + cytosine1404 in 16S rRNA -> S-adenosyl-L-homocysteine + 5-methylcytosine1404 in 16S rRNA [Thermus thermophilus]; S-adenosyl-L-methionine + cytosine1407 in 16S rRNA -> S-adenosyl-L-homocysteine + 5-methylcytosine1407 in 16S rRNA [Thermus thermophilus, Thermus thermophilus HB8 / ATCC 27634 / DSM 579]
Substrates and products: substrate recognition mechanism, overview [Thermus thermophilus, Thermus thermophilus HB8 / ATCC 27634 / DSM 579]; S-adenosyl-L-methionine + cytosine1400 in 16S rRNA -> S-adenosyl-L-homocysteine + 5-methylcytosine1400 in 16S rRNA (RsmF completely methylates C1400 when either 16S rRNA or 30S subunits are used as a substrate) [Thermus thermophilus, Thermus thermophilus HB8 / ATCC 27634 / DSM 579]; S-adenosyl-L-methionine + cytosine1404 in 16S rRNA -> S-adenosyl-L-homocysteine + 5-methylcytosine1404 in 16S rRNA (RsmF methylates C1404 to about 35% with 16S rRNA and completely with 30S subunits) [Thermus thermophilus]; S-adenosyl-L-methionine + cytosine1407 in 16S rRNA -> S-adenosyl-L-homocysteine + 5-methylcytosine1407 in 16S rRNA (RsmF produces only trace amounts of methylation of C1407 with 16S rRNA and about 75% with 30S subunits) [Thermus thermophilus, Thermus thermophilus HB8 / ATCC 27634 / DSM 579]
Cofactors: S-adenosyl-L-methionine [Thermus thermophilus]
Function: metabolism (two methyltransferases, RsmB and RsmF, are responsible for all four 5-methylcytidine modifications in 16S rRNA of Thermus thermophilus, overview. RsmB produces m5C967, while RsmF methylates C1400, C1404, and C1407 in a 30S subunit substrate, but only C1400 and C1404 when naked 16S rRNA is the substrate. C1400 and C1404 are sufficiently buried in the mature ribosome structure so require extensive unfolding of the rRNA to be accessible to RsmF) [Thermus thermophilus]
Variants: construction of a null mutant strain in which TTHA1387 is inactivated by homologous recombination and insertion of a heat stable kanamycin-resistance gene [Thermus thermophilus]
Subunits: comparison of Thermus thermophilus RsmB and RsmF protein sequences, secondary and tertiary structure, differences in substrate binding, overview [Thermus thermophilus]
Thermal stability: 60-70 °C (no difference in the relative growth proportions of the wild-type and rsmF mutant at 70°C. However, at 60°C, the rsmF null mutant constitutes only around 5% of the population, and at 80°C the rsmF null mutant is unable to grow at all) [Thermus thermophilus]
Crystal structure: RsmF in a complex with cofactor S-adenosyl-methionine, three crystal structures, X-ray diffrcation structure determination and analysis at 1.3 A resolution [Thermus thermophilus]
Cloning: gene TTHA1387 [Thermus thermophilus]
Names used: 16S rRNA methyltransferase [Thermus thermophilus]; RsmF [Thermus thermophilus]

Lioy, V.S.; Goussard, S.; Guerineau, V.; Yoon, E.J.; Courvalin, P.; Galimand, M.; Grillot-Courvalin, C. Aminoglycoside resistance 16S rRNA methyltransferases block endogenous methylation, affect translation efficiency and fitness of the host (2014), RNA, 20, 382-391.
Organisms: Escherichia coli, Escherichia coli MM294, Escherichia coli BW25113
Natural substrates and products: S-adenosyl-L-methionine + cytosine1407 in 16S rRNA -> S-adenosyl-L-homocysteine + 5-methylcytosine1407 in 16S rRNA [Escherichia coli, Escherichia coli BW25113, Escherichia coli MM294]
Inhibitors (-): 16S rRNA methyltransferase NpmA [Escherichia coli]
Function: malfunction (lack of enzyme does not entail a fitness cost to the host) [Escherichia coli]
Names used: RsmF [Escherichia coli]